Relations of Homo sapiens KCTD1 in Comparative Toxicogenomics Database, through Pathway Commons
Gene-to-gene relations here were derived automatically, often by joining two papers through a shared chemical. They need not mean that one gene acts on the other.

KCTD1 has its expression controlled by NOG [PMID 27188386].
KCTD1 is affected by 2,2',4,4'-Tetrabromodiphenyl ether [PMID 19095052]; 2,3,7,8-tetrachlorodibenzodioxine [PMID 20106945, 21632981, 33387578]; Arsenic [PMID 25304211]; CGP 52608 [PMID 28238834]; FR900359 [PMID 37730182]; aflatoxin B1 [PMID 28458013]; all-trans-retinoic acid [PMID 21934132]; benzo[a]pyrene [PMID 20064835, 21632981, 27901495]; benzo[e]pyrene [PMID 30157460]; bisphenol A [PMID 25047013, 29458080, 34947998]; butanal [PMID 26079696]; cadmium atom [PMID 35301059]; disodium selenite [PMID 18175754]; dorsomorphin [PMID 27188386]; doxorubicin [PMID 29803840]; hydrogen peroxide [PMID 18951874]; mercury dibromide [PMID 26272509, 27188386]; methapyrilene [PMID 30157460]; panobinostat [PMID 26272509, 27188386]; phenylmercury acetate [PMID 26272509, 27188386]; silicon dioxide [PMID 25895662]; trichostatin A [PMID 24935251, 26272509, 27188386]; urethane [PMID 28818685]; valproic acid [PMID 23179753, 24383497, 24935251, 25979313, 26272509, 27188386 and 1 more].
KCTD1 is in a complex with RORA.